One subsystem of Larocque2014 - Clostridium metabolic network reconstruction (BioModels MODEL1407050000), a genome-scale metabolic model of Clostridioides difficile 630: 1 reaction.

- NADH + H+ + D-proline → NAD+ + 5-aminopentanoate in the cytosol. D-proline reductase (EC 1.21.4.1), no gene assigned.

Subsystem: Stickland Reaction